CDK7: innate immunity interactions
Curated in InnateDB. Organism: Homo sapiens.

CDK7 interacts with HNRNPD (physical association; CDK7 rna). coimmunoprecipitation, epithelial cell, cervical cancer cell line, PMID 15257295
Phosphorylation of CDK7 by SRPK1 (phosphorylation reaction; SRPK1 as enzyme, CDK7 as enzyme target). protein kinase assay, PMID 23602568